Organism: Bacillus subtilis 168
Source: CoryneRegNet 7

Targets (1):
Operon starting at BSU_38590
  - licB (BSU_38590), phosphotransferase system (PTS) lichenan-specific enzyme IIB component: experimental (DBTBS), PMID 10559165, 8990303

Regulon: licR regulon
Regulator gene: BSU_38600, transcriptional activator of the lichenan operon
